# EFM6

Organism: Saccharomyces cerevisiae
Source: iPTMnet
Note: the organism is that of the substrates

Substrates (methylation sites) (1):
- TEF1 (translation elongation factor EF-1 alpha): K390 (UniProt); PMID 22522802
